Organism: Mus musculus
Source: miRTarBase
Content: experimentally tested microRNA to target interactions; genes are those of the organism named

Weak evidence from HITS-CLIP, PMID 21258322 (21):
Ankfy1, Brip1, Cadm3, Cflar, Churc1, Comt, Glod4, Irak1, Lcmt2, Mrpl9, Mvb12b, Nip7, Ppm1k, Ptcra, Rmi2, Sap18, Sspn, Synrg, Ttf1, Washc4, Wdr89

Weak evidence from HITS-CLIP, PMID 23142080 (5):
- Trip12 (thyroid hormone receptor interactor 12)
- Cdc23 (CDC23 cell division cycle 23)
- Wdr59 (WD repeat domain 59)
- Nphs2 (nephrosis 2, podocin)
- Fhdc1 (FH2 domain containing 1)

Weak evidence from HITS-CLIP, PMID 25083871 (7):
- Ago1 (argonaute RISC catalytic subunit 1)
- Btaf1 (B-TFIID TATA-box binding protein associated factor 1)
- Cpm (carboxypeptidase M)
- Fzd2 (frizzled class receptor 2)
- Ms4a6c (membrane-spanning 4-domains, subfamily A, member 6C)
- Rlig1 (RNA 5'-phosphate and 3'-OH ligase 1)
- Slc24a2 (solute carrier family 24 (sodium/potassium/calcium exchanger), member 2)

microRNA: mmu-miR-544-5p
